Regulator: FOXN3 (forkhead box N3)
Species: Homo sapiens
Database: CollecTRI2
Regulator class: DNA-binding transcription factor
Content: signed links from curated resources and from text mining of abstracts (ExTRI2); counts in brackets are statements of an increase or a decrease

Activated targets (3):
- PTF1A (pancreas associated transcription factor 1a): ExTRI2; PMID 34919141
- VEGFA (vascular endothelial growth factor A): ExTRI2; PMID 37016167
- ZHX1 (zinc fingers and homeoboxes 1): ExTRI2; PMID 28142295

Repressed targets (12):
- RPS15A (ribosomal protein S15a): ExTRI2 (0 up, 3 down); PMID 37016167
- E2F5 (E2F transcription factor 5): ExTRI2 (0 up, 3 down); PMID 27259277
- CCND1 (cyclin D1): ExTRI2; PMID 32619584
- VIM (vimentin): ExTRI2; PMID 32619584
- GATA3 (GATA binding protein 3): ExTRI2 (0 up, 2 down); PMID 28805661, 29707264
- TCF4 (transcription factor 4): ExTRI2; PMID 33317407
- PIM2 (Pim-2 proto-oncogene, serine/threonine kinase): ExTRI2, SIGNOR (0 up, 4 down); PMID 24403608
- CDH2 (cadherin 2): ExTRI2 (0 up, 2 down); PMID 32619584, 26069251
- CTNNB1 (catenin beta 1): ExTRI2 (0 up, 2 down); PMID 32619584, 33317407
- CDH1 (cadherin 1): ExTRI2; PMID 32619584
- ESR1 (estrogen receptor 1): ExTRI2 (0 up, 2 down); PMID 29752474
- MYC (MYC proto-oncogene, bHLH transcription factor): ExTRI2 (0 up, 2 down); PMID 32619584, 27292639, 31552709

Targets with no sign in the literature, given a negative sign by the database's default rules (7):
- CRTAP (cartilage associated protein): ExTRI2; PMID 32829375
- MMP9 (matrix metallopeptidase 9): ExTRI2; PMID 30483801
- APAF1 (apoptotic peptidase activating factor 1): ExTRI2; PMID 32829375
- SIRT6 (sirtuin 6): ExTRI2; PMID 30483801
- BCL2 (BCL2 apoptosis regulator): ExTRI2; PMID 32829375
- MTHFR (methylenetetrahydrofolate reductase): ExTRI2; PMID 32829375
- BID (BH3 interacting domain death agonist): ExTRI2; PMID 32829375
